Pyrin inflammasome
Homo sapiens, CORUM

MEFV (Pyrin), like cryopyrin (NLRP3), can assemble an inflammasome complex with ASC and procaspase-1 leading to ASC oligomerization, caspase-1 activation and interleukin-1beta processing.

Synonyms: MEFV inflammasome; CASP1-MEFV-PYCARD complex; ASC-Procaspase1-Pyrin complex
Functions: pattern recognition receptor signaling pathway; positive regulation of interleukin-1 beta production; defense response to bacterium; innate immune response; positive regulation of inflammatory response; canonical inflammasome complex; cytokine precursor processing
Disease: Mutations in cryopyrin and pyrin (MEFV) proteins are responsible for several autoinflammatory disorders in humans. (PMID:16037825; 31456795)
Cell line: HEK293 cell extracts
Purification: anti tag coimmunoprecipitation
Reference: PMID 16037825

Subunits (3):
- CASP1 (caspase 1): Caspase-1
- MEFV (MEFV innate immunity regulator, pyrin): Pyrin
- PYCARD (PYD and CARD domain containing): Apoptosis-associated speck-like protein containing a CARD
